MNXR199747: reaction in the MetaNetX namespace

Reaction: adenosine 3',5'-bisphosphate + sulfated curacin intermediate-[CurM polyketide synthase] + H(+) = 3'-phosphoadenylyl sulfate + curacin intermediate-[CurM polyketide synthase]
Mass and charge balanced.
Compounds:
- adenosine 3',5'-bisphosphate (MNXM1103458; chebi:58343), C10H11N5O10P2, charge -4, SMILES NC1=NC=NC2=C1N=CN2[C@@H]1O[C@H](COP(=O)([O-])[O-])[C@@H](OP(=O)([O-])[O-])[C@H]1O
- sulfated curacin intermediate-[CurM polyketide synthase] (MNXM1562688; metacycM:Acyl-SO4-CurM), C38H59N4O14PS3*2, charge -2, SMILES [*]N[C@@H](COP(=O)([O-])OCC(C)(C)[C@@H](O)C(=O)NCCC(=O)NCCSC(=O)CC(CC(CC/C(C)=C/C=C/CC/C=C\[C@@H]1CSC([C@@H]2C[C@@H]2C)=N1)OC)OS(=O)(=O)[O-])C([*])=O
- H(+) (MNXM1; mnx:PROTON), H, charge 1, SMILES [H+]
- 3'-phosphoadenylyl sulfate (MNXM1104555; chebi:58339), C10H11N5O13P2S, charge -4, SMILES NC1=NC=NC2=C1N=CN2[C@@H]1O[C@H](COP(=O)([O-])OS(=O)(=O)[O-])[C@@H](OP(=O)([O-])[O-])[C@H]1O
- curacin intermediate-[CurM polyketide synthase] (MNXM1562687; metacycM:Acyl-CurM), C38H60N4O11PS2*2, charge -1, SMILES [*]N[C@@H](COP(=O)([O-])OCC(C)(C)[C@@H](O)C(=O)NCCC(=O)NCCSC(=O)CC(O)CC(CC/C(C)=C/C=C/CC/C=C\[C@@H]1CSC([C@@H]2C[C@@H]2C)=N1)OC)C([*])=O
EC numbers: 2.8.2

The same reaction in each source database:
- MetaCyc RXN-23055: 3'-phosphoadenylyl-sulfate + curacin intermediate-[CurM polyketide synthase] => sulfated curacin intermediate-[CurM polyketide synthase] + adenosine 3',5'-bisphosphate + H+
